A compound

Properties
  Formula: C8H13N3O4
  Exact mass: 215.0906
  Mol weight: 215.21

Reactions
  ATP + this compound <=> ADP + Aminoimidazole ribotide (R12245, EC 2.7.1.223)

The compound described above: 5-Amino-1-(beta-D-ribosyl)imidazole
KEGG compound C22030

Cross-references
  PubChem: 384585090
  PDB-CCD: AIS[PDBj]
